MSR1: innate immunity interactions
Curated in InnateDB. Organism: Homo sapiens.

- ATP6V0C interacts with MSR1 (physical association). two hybrid, PMID 25416956
- TRAF6 interacts with MSR1 (physical association). anti tag coimmunoprecipitation, epithelial cell, embryonic kidney cell line, PMID 21460221; affinity chromatography technology, PMID 21460221; pull down, dendritic cell, peripheral blood, PMID 21460221; anti bait coimmunoprecipitation, dendritic cell, bone marrow, PMID 21460221